MNXR183110: reaction in the MetaNetX namespace

Reaction: UDP-N-acetyl-alpha-D-galactosamine + VI2Fuc-nLc6 = UDP + (Gal)3(GalNAc)1(Glc)1(GlcNAc)2(LFuc)1(Cer)1
Not balanced or not checked.

The same reaction in each source database:
- ModelSEED rxn39646: UDP-N-acetyl-D-galactosamine + VI2Fuc-nLc6 = UDP + (Gal)3(GalNAc)1(Glc)1(GlcNAc)2(LFuc)1(Cer)1
